Pathway: phosphatidylcholine biosynthesis
Organism: Neurospora crassa (strain ATCC 24698 / 74-OR23-1A / CBS 708.71 / DSM 1257 / FGSC 987)

Class: Phospholipid metabolism

Member: Phosphatidylethanolamine N-methyltransferase, gene chol-1, UniProt Q7SAJ6, EC 2.1.1.17
  a 1,2-diacyl-sn-glycero-3-phosphoethanolamine + S-adenosyl-L-methionine = a 1,2-diacyl-sn-glycero-3-phospho-N-methylethanolamine + S-adenosyl-L-homocysteine + H(+) [RHEA:11164] PMID:6016609
  Location: Endoplasmic reticulum membrane; Multi-pass membrane protein
  Function: Catalyzes the first step of the methylation pathway of phosphatidylcholine biosynthesis, the SAM-dependent methylation of phosphatidylethanolamine (PE) to phosphatidylmonomethylethanolamine (PMME).
  Evidence for the pathway: curator inference
Member: Phosphatidyl-N-methylethanolamine N-methyltransferase, gene chol-2, UniProt Q7S5W9, EC 2.1.1.71
  a 1,2-diacyl-sn-glycero-3-phospho-N-methylethanolamine + S-adenosyl-L-methionine = a 1,2-diacyl-sn-glycero-3-phospho-N,N-dimethylethanolamine + S-adenosyl-L-homocysteine + H(+) [RHEA:32735] PMID:6060457
  a 1,2-diacyl-sn-glycero-3-phospho-N,N-dimethylethanolamine + S-adenosyl-L-methionine = a 1,2-diacyl-sn-glycero-3-phosphocholine + S-adenosyl-L-homocysteine + H(+) [RHEA:32739] PMID:6060457
  Location: Endoplasmic reticulum membrane; Multi-pass membrane protein. Mitochondrion membrane; Multi-pass membrane protein
  Evidence for the pathway: curator inference
